# 2-oxoglutarate dehydrogenase

Organism: Escherichia coli K-12

## Subunits
2-oxoglutarate dehydrogenase E1 component (sucA, UniProt P0AFG3), 12 copies, EC 1.2.4.2. Involved in oxoglutarate dehydrogenase (succinyl-transferring) activity. The 2-oxoglutarate dehydrogenase complex catalyzes the overall conversion of 2-oxoglutarate to succinyl-CoA and CO(2). It contains multiple copies of three enzymatic components:2- oxoglutarate dehydrogenase (E1), dihydrolipoamide succinyltransferase (E2) and lipoamide dehydrogenase (E3).
Dihydrolipoyllysine-residue succinyltransferase component of 2-oxoglutarate dehydrogenase complex (sucB, UniProt P0AFG6), 24 copies, EC 2.3.1.61. Involved in transferase activity, transferring acyl groups. The 2-oxoglutarate dehydrogenase complex catalyzes the overall conversion of 2-oxoglutarate to succinyl-CoA and CO(2). It contains multiple copies of three enzymatic components:2- oxoglutarate dehydrogenase (E1), dihydrolipoamide succinyltransferase (E2) and lipoamide dehydrogenase (E3).
lipoamide dehydrogenase (lpd, UniProt P0A9P0), 2 copies

## Reactions catalysed
Oxoglutaric acid + NAD + Coenzyme A => NADH + Carbon dioxide + Succinyl-CoA